rho regulon
Bacillus subtilis 168, CoryneRegNet 7

Regulator gene: BSU_37080, transcriptional terminator Rho

Targets (1):
Operon starting at BSU_22680
  - trpE (BSU_22680), anthranilate synthase: experimental (DBTBS), PMID 11566991
